Protein: RGC1
Species: Saccharomyces cerevisiae S288C
Database: Gene Ontology annotations (SGD)
Regulator gene: S000006319, Rgc1p

Targets (1):
- FPS1 (S000003966), Fps1p: target of channel regulator activity, sequence similarity, PMID 24298058
